5-hydroxytryptamine receptor 2A (gene HTR2A, UniProt Q75Z89, BMDBP02223)

Organism: Bos taurus
Type: enzyme
General function: Involved in G-protein coupled receptor activity
Specific function: G-protein coupled receptor for 5-hydroxytryptamine (serotonin). Also functions as a receptor for various drugs and psychoactive substances, including mescaline, psilocybin, 1-(2,5-dimethoxy-4-iodophenyl)-2-aminopropane (DOI) and lysergic acid diethylamide (LSD). Ligand binding causes a conformation change that triggers signaling via guanine nucleotide-binding proteins (G proteins) and modulates the activity of down-stream effectors. Beta-arrestin family members inhibit signaling via G proteins and mediate activation of alternative signaling pathways. Signaling activates phospholipase C and a phosphatidylinositol-calcium second messenger system that modulates the activity of phosphatidylinositol 3-kinase and promotes the release of Ca(2+) ions from intracellular stores. Affects neural activity, perception, cognition and mood. Plays a role in the regulation of behavior, including responses to anxiogenic situations and psychoactive substances. Plays a role in intestinal smooth muscle contraction, and may play a role in arterial vasoconstriction (By similarity).

Pathways:
G-Protein Signaling Through Tubby Proteins (SMP0120943)

Associated metabolites:
Serotonin